Relations between molecules in a Homo sapiens pathway from PANTHER.
These relations were computed from reaction records, so a cited paper may support only one of the underlying steps.

IGF1 changes the state of IRS1 [PMID 7534289, 7876259, 8530377, 8621590, 9003010, 9480911 and 19 more]; IRS2 [PMID 7876259, 8530377, 8621590, 9003010, 9553137, 9832424 and 6 more]; IRS4 [PMID 7876259, 8530377, 9003010, 9553137, 9832424, 9852124 and 5 more].
IGF1R changes the state of IRS1 [PMID 7534289, 7758431, 7876259, 7935386, 8530377, 8621590 and 30 more]; IRS2 [PMID 7876259, 8530377, 8621590, 9003010, 9553137, 9832424 and 6 more]; IRS4 [PMID 7876259, 8530377, 9003010, 9553137, 9832424, 9852124 and 12 more].
IGF2 changes the state of IRS1 [PMID 7876259, 8530377, 9003010, 9553137, 9832424, 9852124 and 7 more]; IRS2, IRS4 [PMID 7876259, 8530377, 9003010, 9553137, 9832424, 9852124 and 5 more].
INS changes the state of IRS1 [PMID 3511099, 7956951, 8725009, 8895337, 9589670, 10430617 and 24 more]; IRS2 [PMID 16814735].
INSR changes the state of IRS1 [PMID 7935386, 8530377, 11259577, 11897402, 15734146, 16307172 and 8 more]; IRS2 [PMID 11897402, 15734146, 16307172, 16458527, 16814735, 17097148 and 2 more].
MAP2K1 changes the state of MAPK1 [PMID 1330321, 1381507, 3287375, 7559390, 7651428, 7898932 and 983 more]; MAPK3 [PMID 1330321, 1381507, 1835084, 3287375, 7535768, 7559390 and 1109 more].
MAP2K2 changes the state of MAPK1 [PMID 1330321, 1381507, 3287375, 7559390, 7651428, 7898932 and 154 more]; MAPK3 [PMID 1330321, 1381507, 1835084, 3287375, 7535768, 7559390 and 1099 more].
MAP2K3 changes the state of MAPK3.
Each of MAPK1, MAPK3 changes the state of ELK1 [PMID 7588619, 7889942, 8007980, 8262053, 8386592, 8477450 and 45 more].
RAF1 changes the state of MAP2K1 [PMID 1330321, 7565670, 7565795, 7706312, 7731720, 7731726 and 200 more]; MAP2K2 [PMID 7565670, 7565795, 7706312, 7731720, 7760801, 7760835 and 78 more]; MAP2K3.
Each of SOS1, SOS2 changes the state of RASA1.
Each of IGF1, IGF2, IGF2R, INS, INSRR controls phosphorylation of IRS1, IRS2, IRS4.
IGF1R controls phosphorylation of IRS1 [PMID 7758431, 7935386, 8530377, 11259577, 11416002, 12525499 and 17 more]; IRS2; IRS4 [PMID 15316024, 19410646, 19658100, 22496350, 27184836, 27251275 and 1 more].
INSR controls phosphorylation of IRS1 [PMID 7935386, 8530377, 11259577, 11897402, 15734146, 16307172 and 7 more]; IRS2, IRS4 [PMID 11897402, 15734146, 16307172, 16458527, 17097148, 17374994 and 1 more].
MAP2K1 controls phosphorylation of MAPK1 [PMID 1330321, 1381507, 7559390, 7651428, 7898932, 7992057 and 938 more]; MAPK3 [PMID 1330321, 1381507, 1835084, 7535768, 7559390, 7651428 and 1060 more].
MAP2K2 controls phosphorylation of MAPK1 [PMID 1330321, 1381507, 7559390, 7651428, 7898932, 7992057 and 110 more]; MAPK3 [PMID 1330321, 1381507, 1835084, 7535768, 7559390, 7651428 and 1059 more].
MAP2K3 controls phosphorylation of MAPK1, MAPK3.
MAPK1 controls phosphorylation of ELK1 [PMID 7588619, 7889942, 8007980, 8262053, 8386592, 8477450 and 42 more]; RPS6KA1 [PMID 8387505, 9430688, 11335727, 11532940, 11544482, 12832467 and 27 more]; RPS6KA2 [PMID 9430688, 12832467, 16626623]; RPS6KA3 [PMID 9430688, 10856237, 12832467, 16626623, 16946300, 17785202 and 4 more]; RPS6KA4 [PMID 11018520, 12414794]; RPS6KA5 [PMID 9687510, 11018520, 12414794, 14578350, 15522277, 15568999 and 9 more]; RPS6KA6 [PMID 9430688, 12832467]; RPS6KB1 [PMID 7489717, 7545671, 9218810, 9271440, 9722592, 11145615 and 95 more]; RPS6KB2.
MAPK3 controls phosphorylation of ELK1 [PMID 7588619, 7889942, 8007980, 8262053, 8386592, 8477450 and 42 more]; RPS6KA1 [PMID 8387505, 9430688, 11335727, 11532940, 11544482, 11583116 and 81 more]; RPS6KA2 [PMID 9430688, 12832467, 16626623]; RPS6KA3 [PMID 9430688, 10856237, 12832467, 16626623, 18156174]; RPS6KA4 [PMID 11018520, 12414794]; RPS6KA5 [PMID 9687510, 11018520, 12414794, 14578350, 15522277, 15568999 and 9 more]; RPS6KA6 [PMID 9430688, 12832467]; RPS6KB1, RPS6KB2.
RAF1 controls phosphorylation of MAP2K1 [PMID 1330321, 7706312, 7731720, 7731726, 7760835, 7898932 and 163 more]; MAP2K2 [PMID 7706312, 7731720, 7760835, 7898932, 8223433, 8607979 and 39 more]; MAP2K3.
RASA1 controls phosphorylation of RAF1 [PMID 10531446].
RPS6KA1 controls phosphorylation of FOS [PMID 9920881, 11585927, 16055710, 19276368, 20068231, 23186163].
Each of RPS6KA2, RPS6KA3, RPS6KA4, RPS6KA5, RPS6KA6, RPS6KB1, RPS6KB2 controls phosphorylation of FOS.
Found in complexes with one another: IGF1, IGF1R, IGF2R, INSR, INSRR [PMID 16621671].
Found in complexes with one another: IGF1R, IGF2, IGF2R, INSR, INSRR.
Found in complexes with one another: IGF1R, IGF2R, INS, INSR, INSRR [PMID 16307172, 17988211].

Genes (29): ELK1, FOS, IGF1, IGF1R, IGF2, IGF2R, INS, INSR, INSRR, IRS1, IRS2, IRS4, MAP2K1, MAP2K2, MAP2K3, MAPK1, MAPK3, RAF1, RASA1, RPS6KA1, RPS6KA2, RPS6KA3, RPS6KA4, RPS6KA5, RPS6KA6, RPS6KB1, RPS6KB2, SOS1, SOS2

Pathway: Insulin/IGF pathway-mitogen activated protein kinase kinase/MAP kinase cascade